RHEA:46840: 4alpha-hydroxymethyl-5alpha-cholest-8-en-3beta-ol + 2 Fe(II)-[cytochrome b5] + O2 + 2 H(+) = 4alpha-formyl-5alpha-cholest-8-en-3beta-ol + 2 Fe(III)-[cytochrome b5] + 2 H2O

Left side:
- 4alpha-hydroxymethyl-5alpha-cholest-8-en-3beta-ol [4α-hydroxymethyl-5α-cholest-8-en-3β-ol]: CHEBI:87053; formula C28H48O2, charge 0; SMILES CC(C)CCC[C@@H](C)[C@H]1CC[C@H]2C3=C(CC[C@]12C)[C@@]1(C)CC[C@H](O)[C@@H](CO)[C@@H]1CC3
- O2 [dioxygen]: CHEBI:15379; formula O2, charge 0; SMILES O=O
- 2 x Fe(II)-[cytochrome b5]: GENERIC:10438; reactive part Fe(2+) (CHEBI:29033)
- 2 x H(+) [hydron]: CHEBI:15378; formula H, charge 1; SMILES [H+]
Right side:
- 4alpha-formyl-5alpha-cholest-8-en-3beta-ol [4α-formyl-5α-cholest-8-en-3β-ol]: CHEBI:87054; formula C28H46O2, charge 0; SMILES CC(C)CCC[C@@H](C)[C@H]1CC[C@H]2C3=C(CC[C@]12C)[C@@]1(C)CC[C@H](O)[C@@H](C=O)[C@@H]1CC3
- 2 x Fe(III)-[cytochrome b5]: GENERIC:10439; reactive part Fe(3+) (CHEBI:29034)
- 2 x H2O [water]: CHEBI:15377; formula H2O, charge 0; SMILES O
Reaction SMILES (left to right): [H][C@@]12CC[C@]([H])([C@H](C)CCCC(C)C)[C@@]1(C)CC/C1=C\2CC[C@@]2([H])[C@H](CO)[C@@H](O)CC[C@]12C.[Fe+2].[Fe+2].O=O.[H+].[H+]>>[H]C(=O)[C@@H]1[C@@H](O)CC[C@]2(C)/C3=C(\CC[C@@]12[H])[C@]1([H])CC[C@]([H])([C@H](C)CCCC(C)C)[C@@]1(C)CC3.[Fe+3].[Fe+3].[H]O[H].[H]O[H]
Status: approved, chemically balanced.
Comment: RHEA:46840 part of RHEA:62780
